Pathway figure: Modifications of quinolones and fluoroquinolones: hybrid compounds and dual-action molecules
Paper: Modifications of quinolones and fluoroquinolones: hybrid compounds and dual-action molecules. Joanna Fedorowicz, et al. Monatsh Chem. 2018;149(7):1199-1245. PMC6006264

Caption: Although citrate has relatively low affinity to Fe(III) [], it is used by E. coli as an exogenous siderophore []. Md-Saleh and coworkers prepared conjugates of ciprofloxacin with a monocitrate unit linked via stable amide bond on the piperazinyl ring. Methanoate ciprofloxacin esters were subjected to the reaction with citrates by EDCI-mediated coupling, then deprotected furnishing conjugates 26a and 26b in good yields (Scheme ). Anti-microbial activity of the obtained compounds was tested against several common pathogens, inter alia S. aureus, Staphylococcus epidermidis, P. aeruginosa, Serratia marcescens, Burkholderia cepacia, and E. coli. The inhibition activity for both novel compounds was comparable to the clinic drug ciprofloxacin and, however, slightly lower for the majority of the strains tested. Compound 26b has been subjected to additional tests to explore its cell membrane permeability; however, the data showed that there was no additional uptake via an iron–citrate pathway and the conjugate was not recognized by Fec system [].
